N-acylphosphatidylethanolamine (Homo sapiens): relations recorded in HumanCyc
The pairs below are inferred automatically from reactions and complexes. Any citations are for those, not for the pair itself.

N-acylphosphatidylethanolamine is used to produce 1,2-diacyl-sn-glycerol 3-phosphate; N-acylethanolamine; fatty acid.